1-carboxysalsolinol
Homo sapiens, Comparative Toxicogenomics Database, MeSH C048152

Interactions in context:
- COMT protein results in increased methylation of 1-carboxysalsolinol (PMID 11160877)
